Receptor: A0A0R4J0N8
Organism: Mus musculus

Ligands in cell-cell communication lists:
Cel (Bile salt-activated lipase): listed by OmniPath ligrecextra; PMID 18037996
Cxcl12 (Stromal cell-derived factor 1): listed by OmniPath ligrecextra; stimulation; PMID 9551924, 10233851, 8752280, 25495026, 30476826, 16626895, 21757744, 8752281, 22633458, 9712844, 16725153, 11859124, 12714578, 10699158, 28325822, 18448868, 18799424, 18648536, 21465240, 19837984, 24023874
Cxcl14 (C-X-C motif chemokine 14): listed by OmniPath ligrecextra; stimulation; PMID 32239134, 28360196
Sbp (Prostatic spermine-binding protein): listed by OmniPath ligrecextra; stimulation; PMID 20802527
Tgfb1 (Transforming growth factor beta-1 proprotein): listed by OmniPath ligrecextra; PMID 32196115